Regulated entity: F9
Type: protein
Organism: Homo sapiens
Identifier: P00740
Protein name: Coagulation factor IX

Curated causal relations that act on it:
F7 (Coagulation factor VII) up-regulates the activity of F9 by binding; acting in Factor FVIIa:TF.
  Evidence (PMID 29880919; Homo sapiens, blood plasma): TF has a high affinity for FVII and enables the trace levels (∼1% of the total FVII) of activated FVII (FVIIa) in the blood to cleave specific sites in the serine proteases FIX and FX, activating them into FIXa and FXa, respectively.

Factor FVIIa:TF (complex: F7, F3) up-regulates the activity of F9 by binding.
  Evidence (PMID 32665005; Homo sapiens, blood plasma): During vascular injury, TF is exposed to the blood, where it functions as a cofactor for the circulating zymogen factor VII (FVII). This TF:FVIIa complex can then bind and activate either factor IX (FIX) or factor X (FX), triggering a cascade that generates fibrin and activates platelets, resulting in a hemostatic plug at the site of injury.

GGCX (Vitamin K-dependent gamma-carboxylase) up-regulates the activity of F9 by carboxylation at Glu66 (NLERECMeEKCSFEE), Glu72 (MEEKCSFeEAREVFE), Glu61 (EFVQGNLeRECMEEK), Glu82 (REVFENTeRTTEFWK), Glu79 (EEAREVFeNTERTTE), Glu54 (YNSGKLEeFVQGNLE), Glu86 (ENTERTTeFWKQYVD), Glu53 (RYNSGKLeEFVQGNL), Glu76 (CSFEEAReVFENTER), Glu67 (LERECMEeKCSFEEA), Glu73 (EEKCSFEeAREVFEN), Glu63 (VQGNLEReCMEEKCS).
  Evidence (PMID 11133752; Mus musculus, skeletal muscle): The direct gamma-carboxyglutamic acid analysis and the N-terminal sequence analysis of the myotube-synthesized F.IX demonstrate efficient carboxylation at 11 of 12 γ-carboxyglutamic acid residues.  In previous work54 we have demonstrated that the γ-glutamyl carboxylase is present in skeletal muscle, but at a level only 5% to 10% of that found in the liver. This level of enzyme appears to be sufficient to provide full carboxylation of F.IX synthesized in myotubes Glu 7, 8, 15, 17, 20, 21, 26, 27, 30, 33, and 36 are each less than 10% of the yield at the previous and subsequent cycles. Only a single γ-carboxylated residue, Gla 40, was not assessed by N-terminal sequencing.
  Evidence (PMID 31226734; Homo sapiens): Thus, vitamin K acts as a cofactor for GGCX via the vitamin K cycle and exerts physiological effects through its regulation of VKDPs [29]. More than 20 VKDPs have been found. Osteocalcin promotes bone formation, and blood coagulation factors II, VII, IX, and X activate blood coagulation. Matrix Gla protein suppresses cardiovascular calcification, and brain-expressed Gas 6 promotes neural differentiation [29]. GGCX is an enzyme that converts glutamic acid (Glu) residues to Gla residues, so that the Gla-containing proteins can exert various physiological actions such as blood coagulation and bone formation.

F11 (Coagulation factor XI) up-regulates the activity of F9 by cleavage.
  Evidence (PMID 20110423; Homo sapiens, blood plasma): Factor XI (FXI) is the zymogen of an enzyme (FXIa) that contributes to hemostasis by activating factor IX. The characterization of the apple disk structure, and its relationship to the catalytic domain, have provided new insight into the mechanism of FXI activation, the interaction of FXIa with the substrate factor IX, and the binding of FXI to platelets.

CEBPA (CCAAT/enhancer-binding protein alpha) increases the expression of F9 by transcriptional regulation (indirect).
  Evidence (PMID 8075306; Homo sapiens, Hep-G2 cell): Transactivation by the CCAAT/enhancer binding protein alpha of the wild-type and mutated factor IX promoter (-192 to +38) resulted in an approximately four-fold and approximately two-fold, respectively, increase of CAT activity

SERPINC1 (Antithrombin-III) down-regulates the activity of F9 by cleavage.
  Evidence (PMID 31030036): Antithrombin (AT), a member of the serine protease inhibitor (SERPIN) superfamily, is a major circulating inhibitor of blood coagulation proteases such as factor (F) IIa (known as thrombin), FXa and, to a lesser extent, FIXa, FXIa and FXIIa. SERPINC1, which encodes AT in humans, is located on chromosome 1q25.1